CYFIP2 (cytoplasmic FMR1 interacting protein 2)
Homo sapiens, PhosphoSitePlus regulatory sites

Protein type: Cell adhesion; Motility/polarity/chemotaxis
UniProt: Q96F07-2

Modified sites with a known effect (1):
- T1067 phosphorylation: PLIERLGtPQQIAIA | domain FragX_IP | process: cytoskeletal reorganization | note: stubby spine density and neurite outgrowth | PMID 28692454
